APM3 (SGD:S000000492)
Organism: Saccharomyces cerevisiae S288C
Type: Gene Ontology causal activity model

Annotated activities:
- APM3 acts in protein targeting to vacuole [mutant phenotype: PMID 17895371]
- APM3 has no recorded molecular function [no data found: GO_REF:0000015]
- APM3 acts in Golgi to vacuole transport [mutant phenotype: PMID 9335339]
Other statements:
- APM3 (part of AP-3 adaptor complex) [direct assay: PMID 9250663]